Caption: Merged interaction network of cleft palate susceptibility genes and biofunctions. Affymetrix probe identifiers and fold-values were uploaded to IPA and each identifier was mapped to its corresponding gene object in the IKB. Interactions were then queried between these gene objects and all other gene objects stored within IPA to generate a set of direct interaction networks that were merged. Cellular functions that directly interact with differentially expressed putative candidate genes for cleft palate in response to TGFβ treatment of HEPM cells were included in the network. The 11 transcripts meeting the 0.05 criteria of FDR in response to TGFβ treatment were analyzed for the direct interaction network using IPA. Upregulated genes (EDN1, INHBA, TGFβ1, TGFβ2, RUNX1, LHX8, SNAI1, PDGFC, and PIGA) were highlighted with orange and downregulated gene (SMAD3) was highlighted with green. TGFβR1 was upregulated with TGFβ1 treatment and downregulated with TGFβ2 treatment, thus highlighted with cyan. Fx, cellular function; CP, canonical pathway.
Paper: Implications of TGFβ on Transcriptome and Cellular Biofunctions of Palatal Mesenchyme. Xiujuan Zhu, et al. Front Physiol. 2012;3:85. PMC3322527, F6
Pathway figure: Merged interaction network of cleft palate susceptibility genes and biofunctions
